Automatic matches of the figure's words to Homo sapiens gene names (unchecked): PRKAG3, PRKAA1, PRKAB1, PRKAB2, PRKAG2, PRKAA2, GATA4, TP53, PRKAG1

Caption: A) Anthracycline-induced generation of ROS is a central mediator of: 1) accelerated myofilament apoptosis via upregulation of p53 pathway, 2) suppression of myofilament protein synthesis via inhibition of CPCs and GATA-4, 3) alterations in cardiac energy metabolism via downregulation of AMPK, 4) ultrastructural changes to myocytes via calcium overload. These changes lead to myocardial and vascular dysfunction. B) Radiation-induced vascular injury occurs via downregulation of endothelial cell-specific p53/activation of nuclear transcription factor NF-κB, which ultimately up-regulates matrix metalloproteinases, adhesion molecules, pro-inflammatory cytokines, while inactivating vasculoprotective nitric oxide. Eventually, coronary vascular injury characterized by endothelial cell proliferation, intimal thickening, medial scarring, lipid deposits and adventitial fibrosis may occur. ROS, reactive oxygen species; mitogen activated protein kinases, MAPK; cardiac progenitor cells, CPCs; AMP-activated protein kinase, AMPK.
Paper: Cardiovascular Disease Following Hematopoietic Stem Cell Transplantation: Pathogenesis, Detection, and the Cardioprotective Role of Aerobic Training. Jessica M. Scott, et al. Crit Rev Oncol Hematol. ;98:222-234. PMC5003053, F1a
Pathway figure: Cardiovascular Disease Following Hematopoietic Stem Cell Transplantation: Pathogenesis, Detection, and the Cardioprotective Role of Aerobic Training
